Possible Homo sapiens genes, matched automatically to the figure's text: ACACA, FASN, ACSS2, ELOVL6, CTSF, LAMC3, APOB, HP, THRSP, SCD, ITPR2, MPZ, AHSA1, PRKG2, RGS4, B3GAT1, RASGRP3, BNIP2

Caption: Networks showing metabolic pathways differentially modulated between H and L groups. A: Diagram of the different expression between H and L groups of the main genes affecting de novo FA synthesis pathway. B: Global IPA network of genes associated with lipid metabolism, nucleic acid metabolism and small molecule biochemistry. Biological association of 35 focus genes as a graphical representation of the molecular relationship (edges) between genes/gene products (nodes). The intensity of the node color indicates the degree of expression: (red) up-regulated and (green) down-regulated in the H group relative to the L group. The shape of nodes indicates the functional classes of the gene products. Genes highlighted in orange are those genes related to lipid metabolism.
Paper: Analysis of porcine adipose tissue transcriptome reveals differences in de novo fatty acid synthesis in pigs with divergent muscle fatty acid composition. Jordi Corominas, et al. BMC Genomics. 2013;14:843-843. PMC3879068, F3
Pathway figure: Networks showing metabolic pathways differentially modulated between H and L groups
